SLC7A8: pathway-derived functional interactions
Reactome functional interaction network. Organism: Homo sapiens.

SLC7A8 is functionally linked, without direction, to [same complex, shared input] BSG.
SLC7A8 is functionally linked, without direction, to [same complex] SLC3A2.